Pathway figure: Signal transduction pathways activated by DNA to stimulate activation of inflammasomes and the NFKB pathway
Paper: Activation and Regulation of DNA-Driven Immune Responses. Søren R. Paludan. Microbiol Mol Biol Rev. 2015 Jun;79(2):225-241. PMC4429241, FIG 4
Candidate Homo sapiens genes, from OCR of the figure and alias matching: MRE11, RAD50, IL1B, IL18, AIM2, CARD9

Caption: Signal transduction pathways activated by DNA to stimulate activation of inflammasomes and the NF-κB pathway. (A) AIM2-like receptors; (B) Rad50. Blue, sensor; green, adaptor; light green, NF-κB pathway; orange, inflammasome pathway; claret, other signaling molecules; yellow boxes, biological effector functions.
